Wei2019 - Mathematical modeling of tumor growth The MCF-7 breast cancer cell line (BioModels MODEL1909090002)

This is a mathematical model describing MCF-7 cancer cell growth with interaction between tumor cells, estradiol (hormone-dependent tumor growth), natural killer cells, cytotoxic T lymphocytes and white blood cells.
Publication: Mathematical modeling of tumor growth: The MCF-7 breast cancer cell line | Wei, H.C. | Mathematical Biosciences and Engineering , 7/ 2019 , Volume 16 , Issue 6 , pages: 6512-6535 , DOI: 10.3934/mbe.2019325 | Department of Applied Mathematics, Feng Chia University, Seatwen, Taichung, 40724, Taiwan | Breast cancer is the second most commonly diagnosed cancer in women worldwide. MCF-7 cell line is an extensively studied human breast cancer cell line. This cell line expresses estrogen receptors, and the growth of MCF-7 cells is hormone dependent. In this study, a mathematical model, which governs MCF-7 cell growth with interaction among tumor cells, estradiol, natural killer (NK) cells, cytotoxic T lymphocytes (CTLs) or CD8+ T cells, and white blood cells (WBCs), is proposed. Experimental data are used to determine functional forms and parameter values. Breast tumor growth is then studied using the mathematical model. The results obtained from numerical simulation are compared with those from clinical and experimental studies. The system has three coexisting stable equilibria representing the tumor free state, a microscopic tumor, and a large tumor. Numerical simulation shows that an immune system is able to eliminate or control a tumor with a restricted initial size. A healthy immune system is able to effectively eliminate a small tumor or produces long-term dormancy. An immune system with WBC count at the low parts of the normal ranges or with temporary low NK cell count is able to eliminate a smaller tumor. The cytotoxicity of CTLs plays an important role in immune surveillance. The association between the circulating estradiol level and cancer risk is not significant.

Format: SBML (L2V4)

Annotations: hasProperty (3 statements); Mathematical Modelling Ontology Ordinary differential equation model; NCIt Neoplastic Growth or Spread; Experimental Factor Ontology MCF-7; isDescribedBy (1 statement)